iSDY_1059: Folate Metabolism
Organism: Shigella dysenteriae Sd197
8 reactions and 9 genes.

1. Aminomethyltransferase, EC 2.1.2.10
   5-Formyltetrahydrofolate + H+ -> H2O + 5,10-Methenyltetrahydrofolate  (cytosol)
   Genes: ygfA [SDY_3170]

2. Methenyltetrahydrofolate cyclohydrolase, EC 3.5.4.9, 1.5.1.15
   H2O + 5,10-Methenyltetrahydrofolate <-> 10-Formyltetrahydrofolate + H+  (cytosol)
   Genes: folD [SDY_0281]

3. Formyltetrahydrofolate deformylase, EC 3.5.1.10
   10-Formyltetrahydrofolate + H2O -> Formate + H+ + 5,6,7,8-Tetrahydrofolate  (cytosol)
   Genes: purU [SDY_1284]

4. Formate-tetrahydrofolate ligase, EC 6.3.4.3
   ATP + Formate + 5,6,7,8-Tetrahydrofolate -> 10-Formyltetrahydrofolate + ADP + Phosphate  (cytosol)

5. Glycine Cleavage System, EC 1.4.4.2, 1.8.1.4, 2.1.2.10
   Glycine + NAD+ + 5,6,7,8-Tetrahydrofolate -> CO2 + 5,10-Methylenetetrahydrofolate + NADH + Ammonium  (cytosol)
   Genes: gcvH [SDY_3177] and gcvP [SDY_3178] and gcvT [SDY_3176] and lpdA [SDY_0146]

6. Methylenetetrahydrofolate dehydrogenase (NADP), EC 1.5.1.5
   5,10-Methylenetetrahydrofolate + NADP+ <-> 5,10-Methenyltetrahydrofolate + NADPH  (cytosol)
   Genes: folD [SDY_0281]

7. Tetrahydrofolate aminomethyltransferase, EC 2.1.2.10
   H2O + 5,10-Methenyltetrahydrofolate -> 5-Formyltetrahydrofolate + H+  (cytosol)
   Genes: glyA [SDY_2741]

8. 5,10-methylenetetrahydrofolate reductase (NADH), EC 1.5.1.20
   2 H+ + 5,10-Methylenetetrahydrofolate + NADH -> 5-Methyltetrahydrofolate + NAD+  (cytosol)
   Genes: metF [SDY_3776]

Genes: ygfA, purU, gcvH, gcvP, gcvT, lpdA, folD, metF, glyA